Pathway figure: MEK5/ERK5 pathway is activated by cell stressors, mitogens or cytokines
Paper: MEK5/ERK5 Pathway: The first fifteen years. Barbara A. Drew, et al. Biochim Biophys Acta. ;1825(1):37-48. PMC3954580, F3
Text mining of the figure suggests these Homo sapiens genes: PBRM1, MAP3K3, MAPK7, MAP2K5, MAP3K2

Caption: MEK5/ERK5 pathway is activated by cell stressors, mitogens or cytokines. Once stimulated, MEKK2 or MEKK3 will phosphorylate MEK5 on its serine 311 and threonine 315 residues(). MEK5 then phosphorylates the threonine 218 and tyrosine 220 residues of ERK5(). Upon activation, ERK5 can phosphorylate downstream target molecules such as Sap1, cFOS, c-Myc and MEF2 or autophosphorylate its carboxyl-terminal region which contains a NLS region (nuclear localization signal) allowing ERK5 to shuttle from the cytosol to the nucleus. This gives ERK5 two possible mechanisms for signaling; either by activating downstream molecules or potentially acting directly as a transcription factor (, ).
